Organism: Homo sapiens
Category: Metabolite Pathway / Metabolic

## Description
Phosphatidylcholines (PC) are a class of phospholipids that incorporate a phosphocholine headgroup into a diacylglycerol backbone. They are the most abundant phospholipid in eukaryotic cell membranes and has both structural and signalling roles. In eukaryotes, there exist two phosphatidylcholine biosynthesis pathways: the Kennedy pathway and the methylation pathway. The Kennedy pathway begins with the direct phosphorylation of free choline into phosphocholine followed by conversion into CDP-choline and subsequently phosphatidylcholine. It is the major synthesis route in animals. The methylation pathway involves the 3 successive methylations of phosphatidylethanolamine to form phosphatidylcholine. The first reaction of the Kennedy pathway involves the cytosol-localized enzyme choline/ethanolamine kinase catalyzing the conversion of choline into phosphocholine. Second, choline-phosphate cytidylyltransferase, localized to the endoplasmic reticulum membrane, catalyzes the conversion of phosphocholine to CDP-choline. Last, choline/ethanolaminephosphotransferase catalyzes phosphatidylcholine biosynthesis from CDP-choline. It requires either magnesium or manganese ions as cofactors. A parallel Kennedy pathway forms phosphatidylethanolamine from ethanolamine - the only difference being a different enzyme, ethanolamine-phosphate cytidylyltransferase, catalyzing the second step. Phosphatidylethanolamine is also synthesized from phosphatidylserine in the mitochondrial membrane by phosphatidylserine decarboxylase. Phosphatidylethanolamine funnels into the methylation pathway in which phosphatidylethanolamine N-methyltransferase (PEMT) then catalyzes three sequential N-methylation steps to convert phosphatidylethanolamine to phosphatidylcholine. PEMT uses S-adenosyl-L-methionine as a methyl donor.

## Proteins
Phosphatidylethanolamine N-methyltransferase (PEMT, Q9UBM1); Phosphatidylserine decarboxylase proenzyme (PISD, Q9UG56); Ethanolamine-phosphate cytidylyltransferase (PCYT2, Q99447); Choline/ethanolaminephosphotransferase 1 (CEPT1, Q9Y6K0); Choline kinase alpha (CHKA, P35790); Choline-phosphate cytidylyltransferase A (PCYT1A, P49585)

## Metabolites
Adenosine diphosphate; Adenosine triphosphate; CDP-Choline; CDP-Ethanolamine; Carbon dioxide; Choline; Cytidine monophosphate; Cytidine triphosphate; DG(11M5/11M3/0:0); Ethanolamine; Hydrogen Ion; O-Phosphoethanolamine; PC(11M5/11M3); PE(11M5/11M3); PE-NMe(11M5/11M3); PE-NMe2(11M5/11M3); PS(11M5/11M3); Phosphorylcholine; Pyrophosphate; S-Adenosylhomocysteine; S-Adenosylmethionine

## Reactions
1. Ethanolamine + Adenosine triphosphate => Adenosine diphosphate + Hydrogen Ion + O-Phosphoethanolamine; catalyst: Choline kinase alpha (CHKA); EC 2.7.1.82
2. Cytidine triphosphate + O-Phosphoethanolamine => CDP-Ethanolamine + Pyrophosphate; catalyst: Ethanolamine-phosphate cytidylyltransferase (PCYT2); EC 2.7.7.14
3. CDP-Ethanolamine + DG(11M5/11M3/0:0) => Cytidine monophosphate + PE(11M5/11M3); catalyst: Choline/ethanolaminephosphotransferase 1 (CEPT1)
4. PE(11M5/11M3) + S-Adenosylmethionine => PE-NMe(11M5/11M3) + S-Adenosylhomocysteine; catalyst: Phosphatidylethanolamine N-methyltransferase (PEMT)
5. PE-NMe(11M5/11M3) + S-Adenosylmethionine => S-Adenosylhomocysteine + PE-NMe2(11M5/11M3); catalyst: Phosphatidylethanolamine N-methyltransferase (PEMT); EC 2.1.1.71
6. PE-NMe2(11M5/11M3) + S-Adenosylmethionine => S-Adenosylhomocysteine + PC(11M5/11M3); catalyst: Phosphatidylethanolamine N-methyltransferase (PEMT); EC 2.1.1.71
7. Choline + Adenosine triphosphate => Adenosine diphosphate + Phosphorylcholine; catalyst: Choline kinase alpha (CHKA)
8. Cytidine triphosphate + Phosphorylcholine => CDP-Choline + Pyrophosphate; catalyst: Choline-phosphate cytidylyltransferase A (PCYT1A); EC 2.7.7.15
9. DG(11M5/11M3/0:0) + CDP-Choline => Cytidine monophosphate + Hydrogen Ion + PC(11M5/11M3); catalyst: Choline/ethanolaminephosphotransferase 1 (CEPT1)
10. PS(11M5/11M3) => PE(11M5/11M3) + Carbon dioxide; catalyst: Phosphatidylserine decarboxylase proenzyme (PISD)

## References
PMID 19915674, PMID 22791820, PMID 10893425, PMID 24387990, PMID 24387991, PMID 7918629, PMID 9083101, PMID 14702039

Pathway: Phosphatidylcholine Biosynthesis PC(11M5/11M3) (SMP0030300, PW031182)